Automatic matches of the figure's words to Homo sapiens gene names (unchecked): TLR2, MMP9, CCND1, NLK, PTEN
Automatic matches of the figure's words to Mus musculus gene names (unchecked): Tlr2, Mmp9, Ccnd1, Nlk, Pten

Caption: The synergistic and antagonistic effects among oral bacteria in oral cancer. P. gingivalis and F. nucleatum triggers TLR signaling, resulting in IL-6 production that activates STAT3 which in turn induces oral cancer growth and invasiveness. P. gingivalis can localize FOXO1 in nuclear to promote oral cancer, while the presence of S. gordonii can activate the TAK1-NLK1 pathway, which supersedes the effect of P. gingivalis and translocates FOXO1 to the cytoplasm, where it is inactive. L. plantarum can inhibit oral cancer through upregulation of PTEN and downregulation of MAPK pathways, and its bacteriocin PLNC8 αβ can suppress P. gingivalis growth and subsequent pathogenicity.
Paper: Periodontal Pathogens: A Crucial Link Between Periodontal Diseases and Oral Cancer. Tian-Jiao Li, et al. Front Microbiol. 2022;13:919633. PMC9279119, F3
Pathway figure: Periodontal Pathogens: A Crucial Link Between Periodontal Diseases and Oral Cancer
